Thoc2 (MGI:MGI:2442413)
Organism: Mus musculus
Type: Gene Ontology causal activity model

Annotated activities:
- Thoc2 has mRNA binding [mutant phenotype: PMID 24315442]
- Thoc2 acts causally upstream of or within stem cell division [mutant phenotype: PMID 24315442]
- Thoc2 acts causally upstream of or within blastocyst development [mutant phenotype: PMID 24315442]
- Thoc2 acts causally upstream of or within cell morphogenesis [mutant phenotype: PMID 24315442]
- Thoc2 acts causally upstream of or within regulation of gene expression [mutant phenotype: PMID 24315442]
- Thoc2 acts causally upstream of or within regulation of mRNA export from nucleus [mutant phenotype: PMID 24315442]
- Thoc2 has protein binding; input Thoc5 [physical interaction: PMID 24315442]
- Thoc2 has protein binding; input Thoc6 [physical interaction: PMID 24315442]
- Thoc2 has protein binding; input Thoc3 [physical interaction: PMID 24315442]
- Thoc2 has protein binding; input Thoc7 [physical interaction: PMID 24315442]
- Thoc2 has protein binding; input Thoc1 [physical interaction: PMID 24315442]
Other statements:
- Thoc2 (located in nucleus) [direct assay: PMID 24315442]